MNXR112471: R08985

Reaction: N(1),N(5),N(10)-tris[(E)-caffeoyl]spermidine (MNXM1370654) = N(1),N(5),N(10)-tris[(E)-feruloyl]spermidine (MNXM1370656)
Not balanced or not checked.
EC numbers: 2.1.1.-

The same reaction in each source database:
- KEGG R08985: N1,N5,N10-Tricaffeoyl spermidine <=> N1,N5,N10-Triferuloyl spermidine
- ModelSEED rxn15889 (R08985): N1,N5,N10-Tricaffeoyl spermidine = N1,N5,N10-Triferuloyl spermidine
